MNXR97659: DTTP transport via dUDP antiport

Reaction: dTTP (MNXM394) [side 1] + dUDP (MNXM572) [side 2] = dTTP (MNXM394) [side 2] + dUDP (MNXM572) [side 1]
Mass and charge balanced. Transport between compartments.
Compounds:
- dTTP (MNXM394; chebi:37568), C10H13N2O14P3, charge -4, SMILES CC1=CN([C@H]2C[C@H](O)[C@@H](COP(=O)([O-])OP(=O)([O-])OP(=O)([O-])[O-])O2)C(=O)NC1=O
- dUDP (MNXM572; chebi:60471), C9H11N2O11P2, charge -3, SMILES O=C1C=CN([C@H]2C[C@H](O)[C@@H](COP(=O)([O-])OP(=O)([O-])[O-])O2)C(=O)N1

The same reaction in each source database:
- BiGG DNDPt46m (DTTP transport via dUDP antiport): DUDP C9H11N2O11P2 [cytosol] + DTTP C10H13N2O14P3 [mitochondrion] = DTTP C10H13N2O14P3 [cytosol] + DUDP C9H11N2O11P2 [mitochondrion]
- VMH DNDPt46m: dUDP [mitochondrion] + dTTP [cytosol] => dTTP [mitochondrion] + dUDP [cytosol]
